EC 3.5.4.10: IMP cyclohydrolase (BRENDA) (part 2 of 2)
Reaction: IMP + H2O = 5-formamido-1-(5-phospho-D-ribosyl)imidazole-4-carboxamide

Protein in Escherichia coli: studied in [Aiba 1989, Flannigan 1990]; purH (P15639) [Sah 2018]
Natural substrates and products in Escherichia coli: 5-formamido-1-(5-phosphoribosyl)imidazole-4-carboxamide -> ? (de novo purine synthesis step 10) [Aiba 1989, Flannigan 1990]
Substrates and products in Escherichia coli: 5-formamido-1-(5-phospho-D-ribosyl)imidazole-4-carboxamide -> IMP + H2O [Sah 2018]
KM in Escherichia coli: 0.0346 mM for 5-formamido-1-(5-phospho-D-ribosyl)imidazole-4-carboxamide (pH 7.5, temperature not specified in the publication) [Sah 2018]
kcat in Escherichia coli: 3.63 s-1 for 5-formamido-1-(5-phospho-D-ribosyl)imidazole-4-carboxamide (pH 7.5, temperature not specified in the publication) [Sah 2018]
kcat/KM in Escherichia coli: 104.9 mM-1 s-1 for 5-formamido-1-(5-phospho-D-ribosyl)imidazole-4-carboxamide (pH 7.5, temperature not specified in the publication) [Sah 2018]
Function in Escherichia coli: malfunction (growth deficiency phenotypes (in un-supplemented M9 minimal medium containing thymidine) are direct consequences of the gene deletions) [Sah 2018]; metabolism (the enzyme is involved in the folate recycling pathway) [Sah 2018]
Subunits in Escherichia coli: open reading frame of 527 amino acids, complementatition analysis show that the IMP cyclohydrolase activity resides on the N-terminal region [Aiba 1989]; predicted size 57335, 52% identical to B. subtilis sequence [Flannigan 1990]; x * 22000, SDS-PAGE [Sah 2018]
Molecular weight in Escherichia coli: 22000 Da (SDS-PAGE) [Sah 2018]
pH optimum in Escherichia coli: 7.5 (assay at) [Sah 2018]
Names used in Escherichia coli: 5-aminoimidazole-4-carboxamide ribonucleotide tranformylase/IMP cyclohydrolase [Sah 2018]; AICAR tranformylase/IMP cyclohydrolase [Sah 2018]; PurH [Sah 2018]

Protein in Methanocaldococcus jannaschii: purO (Q58043) [Graupner 2002]
Substrates and products in Methanocaldococcus jannaschii: 5-formamido-1-(5-phosphoribosyl)imidazole-4-carboxamide -> IMP + H2O [Graupner 2002]
Inhibitors (-) in Methanocaldococcus jannaschii: not inhibitory: EDTA at 2 mM, iodoacetamide at 20mM, XMP, at 0.05 mM, IMP, at 0.02 mM [Graupner 2002]
KM in Methanocaldococcus jannaschii: 0.082 mM for 5-Formamido-1-(5-phosphoribosyl)imidazole-4-carboxamide [Graupner 2002]
Subunits in Methanocaldococcus jannaschii: x * 21500, SDS-PAGE [Graupner 2002]; amino acid sequence analysis [Graupner 2002]
Molecular weight in Methanocaldococcus jannaschii: 21500 Da (x * 21500, SDS-PAGE) [Graupner 2002]
pH optimum in Methanocaldococcus jannaschii: 6-8.5 (broad) [Graupner 2002]
Thermal stability in Methanocaldococcus jannaschii: 80 °C (1 h, in air, no loss of activity) [Graupner 2002]; 90 °C (30 min, in air, 84% residual activity) [Graupner 2002]; 100 °C (30 min, in air, 30% residual activity) [Graupner 2002]
Cloning in Methanocaldococcus jannaschii: expression in Escherichia coli [Graupner 2002]

Protein in Thermotoga maritima: purH (Q9X0X6) (gene TM1249 or purH) [Axelrod 2008]
Natural substrates and products in Thermotoga maritima: the TM1249 gene or gene purH of Thermotoga maritima encodes a bifunctional enzyme with 5-aminoimidazole-4-carboxamide ribonucleotide transformylase, AICAR Tfase, EC 2.1.2.3, and inosine 5'-monophosphate cyclohydrolase, IMPCH, EC 3.5.4.10, activities. These activities represent the final two steps of the de novo purine biosynthesis pathway, overview [Axelrod 2008]
Substrates and products in Thermotoga maritima: 5-formaminoimidazole-4-carboxamide ribonucleotide -> IMP + H2O (the IMPCH domain catalyzes the intramolecular cyclization of 5-formyl-AICAR, FAICAR, to IMP) [Axelrod 2008]
Subunits in Thermotoga maritima: monomer (1 * 49700, enzyme comprising residues 1-452, i.e. the IMP cyclohydrolase part of the bifunctional enzyme, SDS-PAGE) [Axelrod 2008]
Molecular weight in Thermotoga maritima: 49700 Da (1 * 49700, enzyme comprising residues 1-452, i.e. the IMP cyclohydrolase part of the bifunctional enzyme, SDS-PAGE) [Axelrod 2008]
pI in Thermotoga maritima: 5.49 (sequence calculation) [Axelrod 2008]
Crystal structure in Thermotoga maritima: 20 mg/ml purified recombinant enzyme in 20 mM Tris, pH 7.9, 150 mM NaCl, 0.25 mM TCEP, nanodroplet vapor diffusion method, the crystallization solution contains 20% w/v PEG 6000 and 0.1 M citrate pH 5.0, 10% v/v PEG 200 as a cryoprotectant, X-ray diffraction structure determination and anaylsis at 1.88 A resolution, modelling [Axelrod 2008]
Cloning in Thermotoga maritima: expression of His-tagged enzyme in Escherichia coli [Axelrod 2008]
Purification in Thermotoga maritima: recombinant His-tagged enzyme from Escherichia coli by nickel affinity and anion exchange chromatography [Axelrod 2008]
Names used in Thermotoga maritima: AICAR transformylase/inosine 5'-monophosphate cyclohydrolase [Axelrod 2008]; IMPCH [Axelrod 2008]; inosine 5'-monophosphate cyclohydrolase [Axelrod 2008]

Protein in Archaeoglobus fulgidus: AF_1811 (O28464) [Hunter 2019]
Natural substrates and products in Archaeoglobus fulgidus: 5-formamido-1-(5-phospho-D-ribosyl)imidazole-4-carboxamide -> IMP + H2O (the enzyme catalyze the final step of de novo purine biosynthesis) [Hunter 2019]
Substrates and products in Archaeoglobus fulgidus: 5-formamido-1-(5-phospho-D-ribosyl)imidazole-4-carboxamide -> IMP + H2O [Hunter 2019]
KM in Archaeoglobus fulgidus: 0.0078 mM for 5-formamido-1-(5-phospho-D-ribosyl)imidazole-4-carboxamide (pH 7.3, 50°C) [Hunter 2019]
kcat in Archaeoglobus fulgidus: 1.32 s-1 for 5-formamido-1-(5-phospho-D-ribosyl)imidazole-4-carboxamide (pH 7.3, 50°C) [Hunter 2019]
kcat/KM in Archaeoglobus fulgidus: 307.7 mM-1 s-1 for 5-formamido-1-(5-phospho-D-ribosyl)imidazole-4-carboxamide (pH 7.3, 50°C) [Hunter 2019]
Function in Archaeoglobus fulgidus: metabolism (the enzyme catalyze the final step of de novo purine biosynthesis) [Hunter 2019]
Temperature optimum in Archaeoglobus fulgidus: 60 °C [Hunter 2019]
Cloning in Archaeoglobus fulgidus: overexpressed in Rosetta2 (DE3) cells [Hunter 2019]
Names used in Archaeoglobus fulgidus: AF1811 (locus name) [Hunter 2019]; PurH2 [Hunter 2019]; PurH2-type IMP cyclohydrolase [Hunter 2019]

Protein in Mus musculus: studied in [Geiger 1975]
Natural substrates and products in Mus musculus: 5-formamido-1-(5-phosphoribosyl)imidazole-4-carboxamide -> ? (de novo purine synthesis step 10) [Geiger 1975]
KM in Mus musculus: 1.28 mM for 5'-phosphoribosyl-5-formamido-4-imidazole carboxamide [Geiger 1975]
Source tissue in Mus musculus: Ehrlich ascites carcinoma cell [Geiger 1975]; liver [Geiger 1975]
Subunits in Mus musculus: octamer (8 * 46000, gel filtration) [Geiger 1975]
Molecular weight in Mus musculus: 46000 Da (8 * 46000, gel filtration) [Geiger 1975]; 350000 Da (gel filtration) [Geiger 1975]
pH optimum in Mus musculus: 8.5 [Geiger 1975]
Thermal stability in Mus musculus: 50 °C (up to) [Geiger 1975]
Storage in Mus musculus: 2 years at -25°C [Geiger 1975]

Protein in Thermococcus kodakarensis: purO (Q5JD29) [Hunter 2019]
Natural substrates and products in Thermococcus kodakarensis: 5-formamido-1-(5-phospho-D-ribosyl)imidazole-4-carboxamide -> IMP + H2O (the enzyme catalyze the final step of de novo purine biosynthesis) [Hunter 2019]
Substrates and products in Thermococcus kodakarensis: 5-formamido-1-(5-phospho-D-ribosyl)imidazole-4-carboxamide -> IMP + H2O [Hunter 2019]
KM in Thermococcus kodakarensis: 0.00156 mM for 5-formamido-1-(5-phospho-D-ribosyl)imidazole-4-carboxamide (pH 7.3, 50°C) [Hunter 2019]
kcat in Thermococcus kodakarensis: 0.48 s-1 for 5-formamido-1-(5-phospho-D-ribosyl)imidazole-4-carboxamide (pH 7.3, 50°C) [Hunter 2019]
Function in Thermococcus kodakarensis: metabolism (the enzyme catalyze the final step of de novo purine biosynthesis) [Hunter 2019]
Temperature optimum in Thermococcus kodakarensis: 70 °C [Hunter 2019]
Cloning in Thermococcus kodakarensis: overexpressed in Rosetta2 (DE3) cells [Hunter 2019]
Names used in Thermococcus kodakarensis: PurO [Hunter 2019]; PurO-type IMP cyclohydrolase [Hunter 2019]; TK0430 [Hunter 2019]

Protein in Rattus norvegicus: studied in [Baggott 1979, Akira 1997]; Atic (O35567) (Harlan Sprague-Dawley) [Boutchueng-Djidjou 2015]
Natural substrates and products in Rattus norvegicus: 5-formamido-1-(5-phosphoribosyl)imidazole-4-carboxamide -> ? (de novo purine synthesis step 10) [Baggott 1979, Akira 1997]
Substrates and products in Rattus norvegicus: trans-alpha,beta-diformamido-beta-(5'-phosphoribosylamino)acrylamide => IMP + H2O [Baggott 1979]
Function in Rattus norvegicus: metabolism last enzyme of the de novo purine synthesis pathway. The enzyme plays a central role in insulin signaling and the Golgi/endosomes protein network [Boutchueng-Djidjou 2015]
Source tissue in Rattus norvegicus: liver [Baggott 1979, Akira 1997, Boutchueng-Djidjou 2015]
Subunits in Rattus norvegicus: dimer (2 * 64200, open reading frame, polypeptide of 592 amino acids, 91% similar to human IMPCHase) [Akira 1997]
Molecular weight in Rattus norvegicus: 64200 Da (2 * 64200, open reading frame, polypeptide of 592 amino acids, 91% similar to human IMPCHase) [Akira 1997]
Names used in Rattus norvegicus: 5-aminoimidazole-4-carboxamide ribonucleotide formyltransferase/IMP cyclohydrolase [Boutchueng-Djidjou 2015]; ATIC [Boutchueng-Djidjou 2015]

Protein in Sus scrofa: studied in [Flaks 1957]
Natural substrates and products in Sus scrofa: 5-formamido-1-(5-phosphoribosyl)imidazole-4-carboxamide -> ? (de novo purine synthesis step 10) [Flaks 1957]
Substrates and products in Sus scrofa: 5-formamido-1-(5-phosphoribosyl)imidazole-4-carboxamide => IMP + H2O [Flaks 1957]
Source tissue in Sus scrofa: liver [Flaks 1957]
pH optimum in Sus scrofa: 7.4 [Flaks 1957]
pH range in Sus scrofa: 7-7.8 [Flaks 1957]
Temperature optimum in Sus scrofa: 38 °C [Flaks 1957]
Storage in Sus scrofa: several months at -15°C [Flaks 1957]

Protein in Caenorhabditis elegans: atic-1 (Q95QQ4) [Riedinger 2018]
Function in Caenorhabditis elegans: metabolism (the enzyme AICAR-transformylase/IMP cyclohydrolase (ATIC) catalyzes the last two steps of purine de novo synthesis. High glucose up-regulates the expression and activity of the enzyme and increases the levels of reactive oxygen species and methylglyoxal-derived advanced glycation end products. Overexpression of the enzyme (atic-1) decreases the lifespan and head motility and increases neuronal damage under both standard and high glucose conditions. Inhibition of atic-1 expression, by RNAi, under high glucose is associated with increased lifespan and head motility and reduced neuronal damage, reactive oxygen species, and methylglyoxal-derived advanced glycation end product accumulation. The enzyme (atic-1) is involved in glucotoxic effects under high glucose conditions, either by blocked atic-1 expression or viainduction of 5-aminoimidazole-4-carboxamide ribonucleoside (AICAR) and AMP-activated kinase (AMPK) induction) [Riedinger 2018]
Expression in Caenorhabditis elegans: up-regulated (high glucose up-regulates the expression and activity of the enzyme and increases the levels of reactive oxygen species and methylglyoxal-derived advanced glycation end products. Overexpression of the enzyme (atic-1) decreases the lifespan and head motility and increases neuronal damage under both standard and high glucose conditions) [Riedinger 2018]
Names used in Caenorhabditis elegans: AICAR-transformylase/IMP cyclohydrolase [Riedinger 2018]; atic-1 [Riedinger 2018]

Protein in Bacillus subtilis: studied in [Ebbole 1987]
Natural substrates and products in Bacillus subtilis: 5-formamido-1-(5-phosphoribosyl)imidazole-4-carboxamide -> ? (de novo purine synthesis step 10) [Ebbole 1987]
Subunits in Bacillus subtilis: dimer (2 * 55746, open reading frame) [Ebbole 1987]
Molecular weight in Bacillus subtilis: 55746 Da (2 * 55746, open reading frame) [Ebbole 1987]

Protein in Salmonella enterica subsp. enterica serovar Typhimurium: studied in [Gots 1969]
Natural substrates and products in Salmonella enterica subsp. enterica serovar Typhimurium: 5-formamido-1-(5-phosphoribosyl)imidazole-4-carboxamide -> ? (de novo purine synthesis step 10) [Gots 1969]
pH optimum in Salmonella enterica subsp. enterica serovar Typhimurium: 7.3 [Gots 1969]
Temperature optimum in Salmonella enterica subsp. enterica serovar Typhimurium: 37 °C [Gots 1969]

Protein in Archaeoglobus fulgidus ATCC 49558: AF_1811 (O28464) [Hunter 2019]
Natural substrates and products in Archaeoglobus fulgidus ATCC 49558: 5-formamido-1-(5-phospho-D-ribosyl)imidazole-4-carboxamide -> IMP + H2O (the enzyme catalyze the final step of de novo purine biosynthesis) [Hunter 2019]
Substrates and products in Archaeoglobus fulgidus ATCC 49558: 5-formamido-1-(5-phospho-D-ribosyl)imidazole-4-carboxamide -> IMP + H2O [Hunter 2019]

Protein in Thermococcus kodakarensis ATCC BAA-918: purO (Q5JD29) [Hunter 2019]
Natural substrates and products in Thermococcus kodakarensis ATCC BAA-918: 5-formamido-1-(5-phospho-D-ribosyl)imidazole-4-carboxamide -> IMP + H2O (the enzyme catalyze the final step of de novo purine biosynthesis) [Hunter 2019]
Substrates and products in Thermococcus kodakarensis ATCC BAA-918: 5-formamido-1-(5-phospho-D-ribosyl)imidazole-4-carboxamide -> IMP + H2O [Hunter 2019]

Protein in Leptinotarsa decemlineata: enzyme is expressed at nearly constant levels in both nondiapausing and prediapausing adults and downregulated by temperature in diapausing beetles stored at 10°C [Yocum 2004]
Subunits in Leptinotarsa decemlineata: deduced protein of 594 amino acids [Yocum 2004]

Protein in Escherichia coli K12: purH (P15639) [Sah 2018]
Substrates and products in Escherichia coli K12: 5-formamido-1-(5-phospho-D-ribosyl)imidazole-4-carboxamide -> IMP + H2O [Sah 2018]

References:
[Ebbole 1987] Ebbole, D.J.; Zalkin, H. Cloning and characterization of a 12-gene cluster from Bacillus subtilis encoding nine enzymes for de novo purine nucleotide synthesis (1987), J. Biol. Chem., 262, 8274-8287.
[Flaks 1957] Flaks, J.G.; Erwin, M.J.; Buchanan, J.M. Biosynthesis of the purines: XVIII. 5-amino-1-ribosyl-4-imidazolecarboxamide 5'-phosphate transformylase and inosinicase (1957), J. Biol. Chem., 229, 603-612.
[Gots 1969] Gots, S.J.; Dalal, F.R.; Shumas, S.R. Genetic separation of the inosinic acid cyclohydrolase-transformylase complex of Salmonella typhimurium (1969), J. Bacteriol., 99, 441-449.
[Geiger 1975] Geiger, R.; Guglielmi, H. [IMP-cyclohydrolase/transformylase from Ehrlich-ascites carcinoma (1975), Hoppe-Seyler's Z. Physiol. Chem., 356, 819-825.
[Baggott 1979] Baggott, J.E.; Krumdieck, C.L. trans-alpha, beta-Diformamido-beta-(5-phosphoribosylamino)acrylamide: a possible new intermediate in de novo purine biosynthesis (1979), Biochemistry, 18, 3501-3506.
[Akira 1997] Akira, T.; Komatsu, M.; Nango, R.; Tomooka, A.; Konaka, K.; Yamauchi, M.; Kitamura, Y.; Nomura, S.; Tsukamoto, I. Molecular cloning and expression of a rat cDNA encoding 5-aminoimidazole-4-carboxamide ribonucleotide formyltransferase/IMP cyclohydrolase (1997), Gene, 197, 289-293.
[Aiba 1989] Aiba, A.; Mizobuchi, K. Nucleotide sequence analysis of genes purH and purD involved in the de novo purine nucleotide biosynthesis of Escherichia coli (1989), J. Biol. Chem., 264, 21239-21246.
[Flannigan 1990] Flannigan, K.A.; Hennigan, S.H.; Vogelbacker, H.H.; Gots, J.S.; Smith, J.M. Purine biosynthesis in Escherichia coli K12: structure and DNA sequence studies of the purHD locus (1990), Mol. Microbiol., 4, 381-392.
[Graupner 2002] Graupner, M.; Xu, H.; White, R.H. New class of IMP cyclohydrolases in Methanococcus jannaschii (2002), J. Bacteriol., 184, 1471-1473.
[Yocum 2004] Yocum, G.D. Environmental regulation of the purine synthesis enzyme purH transcript during adult diapause in Leptinotarsa decemlineata (Coleoptera: Chrysomelidae) (2004), Eur. J. Entomol., 101, 199-203.
[Axelrod 2008] Axelrod, H.L.; McMullan, D.; Krishna, S.S.; Miller, M.D.; Elsliger, M.; Abdubek, P.; Ambing, E.; Astakhova, T.; Carlton, D.; Chiu, H.; Clayton, T.; Duan, L.; Feuerhelm, J.; Grzechnik, S.K.; Hale, J.; Han, G.W.; Haugen, J.; Jaroszewski, L.; Jin, K.K.; Klock, H.E.; Knuth, M.W.; Koesema, E.; Morse, A.T.; Nigoghossian, E.; Okach, L.; Oommachen, S.; Paulsen, J.; Quijano, K.; Reyes, R.; Rife, C.L.; van den Bedem, H.; Weekes, D.; White, A.; Wolf, G.; Xu, Q.; Hodgson, K.O.; Wooley, J.; Deacon. A.M.; Godzik, A.; Lesley, S.A.; Wilson, I.A. Crystal structure of AICAR transformylase IMP cyclohydrolase (TM1249) from Thermotoga maritima at 1.88 ANG. resolution (2008), Proteins Struct. Funct. Bioinform., 71, 1042-1049.
[Riedinger 2018] Riedinger, C.; Mendler, M.; Schlotterer, A.; Fleming, T.; Okun, J.; Hammes, H.P.; Herzig, S.; Nawroth, P.P. High-glucose toxicity is mediated by AICAR-transformylase/IMP cyclohydrolase and mitigated by AMP-activated protein kinase in Caenorhabditis elegans (2018), J. Biol. Chem., 293, 4845-4859 .
[Sah 2018] Sah, S.; Shah, R.; Govindan, A.; Varada, R.; Rex, K.; Varshney, U. Utilisation of 10-formyldihydrofolate as substrate by dihydrofolate reductase (DHFR) and 5-aminoimidazole-4-carboxamide ribonucleotide (AICAR) tranformylase/IMP cyclohydrolase (PurH) in Escherichia coli (2018), Microbiology, 164, 982-991 .
[Boutchueng-Djidjou 2015] Boutchueng-Djidjou, M.; Collard-Simard, G.; Fortier, S.; Hebert, S.; Kelly, I.; Landry, C.; Faure, R. The last enzyme of the de novo purine synthesis pathway 5-aminoimidazole-4-carboxamide ribonucleotide formyltransferase/IMP cyclohydrolase (ATIC) plays a central role in insulin signaling and the Golgi/endosomes protein network (2015), Mol. Cell. Proteomics, 14, 1079-1092 .
[Hunter 2019] Hunter, C.; Plymale, N.; Smee, K.; Sarisky, C. Experimental characterization of two archaeal inosine 5'-monophosphate cyclohydrolases (2019), PLoS ONE, 14, e0223983 .